Molybdopterin biosynthesis in Escherichia coli O8 (strain IAI1)

Class: Cofactor biosynthesis

Member: GTP 3',8-cyclase, gene moaA (ECIAI1_0816), UniProt B7M753, EC 4.1.99.22
  GTP + AH2 + S-adenosyl-L-methionine = (8S)-3',8-cyclo-7,8-dihydroguanosine 5'-triphosphate + 5'-deoxyadenosine + L-methionine + A + H(+) [RHEA:49576]
  Cofactors: [4Fe-4S] cluster
  Function: Catalyzes the cyclization of GTP to (8S)-3',8-cyclo-7,8-dihydroguanosine 5'-triphosphate.
  Evidence for the pathway: by sequence model
Member: Cyclic pyranopterin monophosphate synthase, gene moaC (ECIAI1_0818), UniProt B7M755, EC 4.6.1.17
  (8S)-3',8-cyclo-7,8-dihydroguanosine 5'-triphosphate = cyclic pyranopterin phosphate + diphosphate [RHEA:49580]
  Function: Catalyzes the conversion of (8S)-3',8-cyclo-7,8-dihydroguanosine 5'-triphosphate to cyclic pyranopterin monophosphate (cPMP).
  Evidence for the pathway: by sequence model
